# GM-CSF
Type: peptide

Targets:
1. GM-CSF receptor, α subunit [CSF2RA] (agonist, non-selective; human)
2. Granulocyte macrophage colony-stimulating factor receptor [CSF2RA|CSF2RB] (agonist; human)